phosphoglycerate kinase
KEGG ortholog K00927
Symbol: PGK, pgk
EC: 2.7.2.3

## Reactions catalysed
* ATP + 3-Phospho-D-glycerate <=> ADP + 3-Phospho-D-glyceroyl phosphate (R01512)

## Pathways
* Glycolysis / Gluconeogenesis (map00010)
* Carbon fixation in photosynthetic organisms (map00710)
* Metabolic pathways (map01100)
* Biosynthesis of secondary metabolites (map01110)
* Microbial metabolism in diverse environments (map01120)
* Carbon metabolism (map01200)
* Biosynthesis of amino acids (map01230)
* HIF-1 signaling pathway (map04066)

## Modules
* Glycolysis (Embden-Meyerhof pathway), glucose => pyruvate (M00001)
* Glycolysis, core module involving three-carbon compounds (M00002)
* Gluconeogenesis, oxaloacetate => fructose-6P (M00003)
* Reductive pentose phosphate cycle (Calvin cycle) (M00165)
* Semi-phosphorylative Entner-Doudoroff pathway, gluconate => glycerate-3P (M00308)
* Galactonate degradation, De Ley-Doudoroff pathway, galactonate => glycerate-3P (M00552)

## Diseases
* Anemia due to disorders of glycolytic enzymes (H00664)

## Functional classification
* KEGG Orthology (KO) > Brite Hierarchies > Protein families: signaling and cellular processes > Exosome
* Enzymes > 2. Transferases > 2.7  Transferring phosphorus-containing groups > 2.7.2  Phosphotransferases with a carboxy group as acceptor > 2.7.2.3  phosphoglycerate kinase
* Exosome > Exosomal proteins > Proteins found in most exosomes

## Genes in model organisms
* Homo sapiens (human): PGK1, PGK2
* Mus musculus (house mouse): Pgk1, Pgk2
* Drosophila melanogaster (fruit fly): Pgk, CG9961
* Caenorhabditis elegans (nematode): pgk-1
* Saccharomyces cerevisiae (budding yeast): PGK1
* Arabidopsis thaliana (thale cress): AT1G56190, PGK, PGK1
* Escherichia coli K-12 MG1655: pgk
* Bacillus subtilis subsp. subtilis 168: pgk
* Rattus norvegicus (rat): Pgk1, Pgk2, Pgk1l1
* Danio rerio (zebrafish): pgk1
* Schizosaccharomyces pombe (fission yeast): pgk1
* Oryza sativa japonica (Japanese rice): 4328435, 4339204, 4341792, 4348728, 9268592
* Mycobacterium tuberculosis H37Rv: pgk
* Pseudomonas aeruginosa PAO1: pgk
* Synechocystis sp. PCC 6803: pgk

## Cross-references
* COG: COG0126
* GO: 0004618

## References
* Beutler E. PGK deficiency. Br J Haematol 136:3-11 (2007) doi:10.1111/j.1365-2141.2006.06351.x
* Schurig H et al. Phosphoglycerate kinase and triosephosphate isomerase from the hyperthermophilic bacterium Thermotoga maritima form a covalent bifunctional enzyme complex. EMBO J 14:442-51 (1995) PMID:7859734
* Michelson AM et al. Isolation and DNA sequence of a full-length cDNA clone for human X chromosome-encoded phosphoglycerate kinase. Proc Natl Acad Sci U S A 80:472-6 (1983) PMID:6188151
